# di- and tripeptidase
KEGG ortholog K14262
Symbol: DUG2
EC: 3.4.-.-

Genes in model organisms
Saccharomyces cerevisiae (budding yeast): DUG2
